# Melnick-Needles Syndrome
Organism: Homo sapiens
Source: DisGeNet, disease

Members (15):
ADAMTSL2, BCL2, COL11A1, COL2A1, COL9A1, DLL3, FLNA, FLT1, GLB1, HSPG2, KDR, SOST, TRAPPC2, TRPV4, VEGFA